One lipid class (a kind of Monoalkylmonoacylglycerol), from SwissLipids.
SMILES: OCC(COC=C[*])OC([*])=O

The entry described above is 1(3)-O-(alk-1-enyl)-2-acylglycerol.